A KEGG ortholog group

Pathways
- Photosynthesis (map00195)
- Metabolic pathways (map01100)

Functional classification
- KEGG Orthology (KO) > Brite Hierarchies > Protein families: metabolism > Photosynthesis proteins
- Photosynthesis proteins > Photosystem and electron transport system > Photosystem II (P680 chlorophyll a) [OT] > Other common subunits

This ortholog is photosystem II PsbL protein.
KEGG ortholog K02713
Symbol: psbL

Genes in model organisms
- Arabidopsis thaliana (thale cress): psbL
- Oryza sativa japonica (Japanese rice): psbL
- Synechocystis sp. PCC 6803: psbL
